Glycerol degradation via glycerol kinase pathway in Leptospira biflexa serovar Patoc (strain Patoc 1 / Ames)

Class: Polyol metabolism

Sub-pathway: sn-glycerol 3-phosphate from glycerol
Step 1 of 1: Glycerol kinase, gene glpK (LBF_1269), UniProt B0SG67, EC 2.7.1.30
  glycerol + ATP = sn-glycerol 3-phosphate + ADP + H(+) [RHEA:21644]
  Regulation: Inhibited by fructose 1,6-bisphosphate (FBP).
  Evidence for the pathway: by sequence model
